Text mining of the figure suggests these Homo sapiens genes: MSC, FES, BCL6, EZH2, BCL2L11

Caption: Exosomes secreted by different sources of MSCs regulate the inflammatory microenvironment after myocardial infarction. (a) MiR-200b-3p in extracellular vesicles (EVs) secreted by mesenchymal stem cells (MSCs) inhibits the activation of NLRP1 by inhibiting the expression of Bcl-2-like protein 11 (Bcl2L11), which effectively inhibits the inflammatory response after myocardial infarction (MI). MiR-302d-3p in EVs derived from bone marrow mesenchymal stem cells (BMMSCs) regulates the post-MI inflammatory microenvironment by mediating the BCL6/MD2/NF-κB axis. MiR-25-3p in exosomes derived from bone marrow mesenchymal stem cells (BMMSC-Exos) inhibits the inflammatory response of ischemic myocardial injury by downregulating enhancer of zest homolog 2 (EZH2) and inhibiting suppressor of cytokine signaling 3 (SOCS3) expression. (b) BMMSC-Exos regulate the postinfarction cardiac microenvironment by upregulating p27kip1 and downregulating CDK2 to inhibit the proliferation of CD3+ T cells after MI and inhibit the proliferation and differentiation of B cells. MiR-181a in exosomes derived from human umbilical cord mesenchymal stem cells (hUCMSC-Exos) can significantly inhibit the inflammatory response and increase the proportion of Treg cells by targeting the inflammatory transcription factor c-fos, thereby inhibiting T-cell proliferation. (c) MiR-182 in BMMSC-Exos targets the TLR4/NF-κB/PI3K/AKT signaling cascade to promote M1-to-M2 polarization of macrophages. Meanwhile, BMMSC-Exos can promote macrophage differentiation to the M2 phenotype through miR-21-5p, thereby reducing inflammation. Exosomes derived from adipose-derived mesenchymal stem cells (ADMSC-Exos) promote macrophage M2 polarization and cardiac repair by activating S1P/SK1/S1PR1 signal transduction. BMMSC-Exos overexpressing fibronectin type III domain-containing protein 5 (FNDC5) play an anti-inflammatory role by inhibiting the NF-κB signaling pathway and promoting the polarization of M2 macrophages
Paper: Mechanisms and Optimization Strategies of Paracrine Exosomes from Mesenchymal Stem Cells in Ischemic Heart Disease. Xiaorong Yin, et al. Stem Cells Int. 2023;2023(NA). PMC10686715, F5
Pathway figure: Exosomes secreted by different sources of MSCs regulate the inflammatory microenvironment after myocardial infarction
